Murein Recycling in Escherichia coli DH1
Subsystem of iEcDH1_1363, a genome-scale metabolic model of Escherichia coli DH1. It holds 38 reactions and 29 genes.
The model file names no subsystems; reactions are grouped by the subsystem or pathway that their identifiers have in BiGG, VMH, KEGG or MetaCyc, so a group may be only a fragment of its pathway.

reaction | equation | compartment | EC | gene rule | PMID
D-alanine-D-alanine dipeptidase | D-Alanyl-D-alanine + H2O => 2 D-Alanine | cytosol | 3.4.13.22 | EcDH1_2159 | -
Murein L,D-endopeptidase (murein3px3p) (periplasm) | H2O + Two disacharide linked murein units, tripeptide crosslinked tripeptide (A2pm->A2pm) (middle of chain) => Two linked disacharide tripeptide murein units (uncrosslinked, middle of chain) | periplasm | - | - | -
Murein lytic transglycosylase (murein3p3p) (periplasm) | Two linked disacharide tripeptide murein units (uncrosslinked, middle of chain) => 2 N-Acetyl-D-glucosamine(anhydrous)N-Acetylmuramyl-tripeptide | periplasm | - | EcDH1_2455 or EcDH1_0732 or EcDH1_1110 or EcDH1_3605 or EcDH1_0875 or EcDH1_0988 | -
N-Acetyl-D-glucosamine(anhydrous)N-Acetylmuramyl-tripeptide amidase (periplasm) | N-Acetyl-D-glucosamine(anhydrous)N-Acetylmuramyl-tripeptide + H2O => L-alanine-D-glutamate-meso-2,6-diaminoheptanedioate + N-Acetyl-D-glucosamine(anhydrous)N-Acetylmuramic acid | periplasm | - | EcDH1_1226 or EcDH1_0874 or EcDH1_3824 | -
Tripeptide (LalaDgluMdap) transport via ABC system (periplasm) | L-alanine-D-glutamate-meso-2,6-diaminoheptanedioate [periplasm] + ATP [cytosol] + H2O [cytosol] => L-alanine-D-glutamate-meso-2,6-diaminoheptanedioate [cytosol] + ADP [cytosol] + H+ [cytosol] + Phosphate [cytosol] | several | - | EcDH1_2316 and EcDH1_2404 and EcDH1_2403 and EcDH1_2402 and EcDH1_2401 | -
L-alanyl-gamma-D-glutamyl-meso-diaminopimelate hydrolase | L-alanine-D-glutamate-meso-2,6-diaminoheptanedioate + H2O => Meso-2,6-Diaminoheptanedioate + L-alanine-D-glutamate | cytosol | - | EcDH1_2320 | -
L-alanyl-gamma-glutamate epimerase | L-alanine-D-glutamate <=> L-alanine-L-glutamate | cytosol | 5.1.1.20 | EcDH1_2321 | -
L-alanyl-gamma-L-glutamate peptidase | L-alanine-L-glutamate + H2O => L-Alanine + L-Glutamate | cytosol | 3.4.13.18 | EcDH1_3370 | -
UDP-N-acetylmuramate:L-alanyl-gamma-D-glutamyl-meso-diaminopimelate ligase | L-alanine-D-glutamate-meso-2,6-diaminoheptanedioate + ATP + UDP-N-acetylmuramate => ADP + H+ + Phosphate + UDP-N-acetylmuramoyl-L-alanyl-D-gamma-glutamyl-meso-2,6-diaminopimelate | cytosol | - | EcDH1_3761 | -
GlcNAc-anhMurNAc transport in via proton symport (periplasm) | N-Acetyl-D-glucosamine(anhydrous)N-Acetylmuramic acid [periplasm] + H+ [periplasm] => N-Acetyl-D-glucosamine(anhydrous)N-Acetylmuramic acid [cytosol] + H+ [cytosol] | several | - | EcDH1_3176 | -
N-Acetyl-D-glucosamine(anhydrous)N-Acetylmuramyl beta -1,4-N-acetylglucosaminidase | N-Acetyl-D-glucosamine(anhydrous)N-Acetylmuramic acid + H2O => N-Acetyl-D-glucosamine + 1,6-anhydrous-N-Acetylmuramate | cytosol | - | EcDH1_2540 | -
N-acetylglucosamine kinase | N-Acetyl-D-glucosamine + ATP => N-Acetyl-D-glucosamine 6-phosphate + ADP + H+ | cytosol | 2.7.1.59 | EcDH1_2528 | -
1,6-anhydrous-N-Acetylmuramate kinase | 1,6-anhydrous-N-Acetylmuramate + ATP + H2O => N-acetylmuramate 6-phosphate + ADP + H+ | cytosol | - | EcDH1_2000 | -
GlcNAc-anhMurNAc tripeptide transport in via proton symport (periplasm) | N-Acetyl-D-glucosamine(anhydrous)N-Acetylmuramyl-tripeptide [periplasm] + H+ [periplasm] => N-Acetyl-D-glucosamine(anhydrous)N-Acetylmuramyl-tripeptide [cytosol] + H+ [cytosol] | several | - | EcDH1_3176 | -
N-Acetyl-D-glucosamine(anhydrous)N-Acetylmuramyl-tripeptide amidase | N-Acetyl-D-glucosamine(anhydrous)N-Acetylmuramyl-tripeptide + H2O => L-alanine-D-glutamate-meso-2,6-diaminoheptanedioate + N-Acetyl-D-glucosamine(anhydrous)N-Acetylmuramic acid | cytosol | - | EcDH1_3492 | -
N-Acetyl-D-glucosamine(anhydrous)N-Acetylmuramyl-tripeptide beta -1,4-N-acetylglucosaminidase | N-Acetyl-D-glucosamine(anhydrous)N-Acetylmuramyl-tripeptide + H2O => N-Acetyl-D-glucosamine + 1,6-anhydrous-N-Acetylmuramyl-tripeptide | cytosol | - | EcDH1_2540 | -
Anhydrous-N-Acetylmuramyl-tripeptide amidase | 1,6-anhydrous-N-Acetylmuramyl-tripeptide + H2O => L-alanine-D-glutamate-meso-2,6-diaminoheptanedioate + 1,6-anhydrous-N-Acetylmuramate | cytosol | - | EcDH1_3492 | -
Murein L,D-endopeptidase (murein5px3p) (periplasm) | H2O + Two disacharide linked murein units, pentapeptide corsslinked tripeptide (A2pm->A2pm) (middle of chain) => Two linked disacharide pentapeptide and tripeptide murein units (uncrosslinked, middle of chain) | periplasm | - | - | -
Murein D,D-endopeptidase (murein3px4p) (periplasm) | H2O + Two disacharide linked murein units, tripeptide crosslinked tetrapeptide (A2pm->D-ala) (middle of chain) => Two linked disacharide tetrapeptide and tripeptide murein units (uncrosslinked, middle of chain) | periplasm | - | EcDH1_0525 or EcDH1_1328 or EcDH1_1523 | -
Murein lytic transglycosylase (murein4p3p) (periplasm) | Two linked disacharide tetrapeptide and tripeptide murein units (uncrosslinked, middle of chain) => N-Acetyl-D-glucosamine(anhydrous)N-Acetylmuramyl-tripeptide + N-Acetyl-D-glucosamine(anhydrous)N-Acetylmuramyl-tetrapeptide | periplasm | - | EcDH1_2455 or EcDH1_1110 or EcDH1_0732 or EcDH1_3605 or EcDH1_0875 or EcDH1_0988 | -
N-Acetyl-D-glucosamine(anhydrous)N-Acetylmuramyl-tetrapeptide amidase (periplasm) | N-Acetyl-D-glucosamine(anhydrous)N-Acetylmuramyl-tetrapeptide + H2O => L-alanine-D-glutamate-meso-2,6-diaminoheptanedioate-D-alanine + N-Acetyl-D-glucosamine(anhydrous)N-Acetylmuramic acid | periplasm | - | EcDH1_1226 or EcDH1_0874 or EcDH1_3824 | -
Tetrapeptide L,D-carboxypeptidase (periplasm) | L-alanine-D-glutamate-meso-2,6-diaminoheptanedioate-D-alanine + H2O => L-alanine-D-glutamate-meso-2,6-diaminoheptanedioate + D-Alanine | periplasm | - | - | -
Tetrapeptide (LalaDgluMdapDala) transport via ABC system (periplasm) | L-alanine-D-glutamate-meso-2,6-diaminoheptanedioate-D-alanine [periplasm] + ATP [cytosol] + H2O [cytosol] => L-alanine-D-glutamate-meso-2,6-diaminoheptanedioate-D-alanine [cytosol] + ADP [cytosol] + H+ [cytosol] + Phosphate [cytosol] | several | - | EcDH1_2405 and EcDH1_2404 and EcDH1_2403 and EcDH1_2402 and EcDH1_2401 | -
Tetrapeptide L,D-carboxypeptidase | L-alanine-D-glutamate-meso-2,6-diaminoheptanedioate-D-alanine + H2O => L-alanine-D-glutamate-meso-2,6-diaminoheptanedioate + D-Alanine | cytosol | - | EcDH1_2456 | -
UDP-N-acetylmuramate:L-alanyl-gamma-D-glutamyl-meso-diaminopimelate-D-alanine ligase | L-alanine-D-glutamate-meso-2,6-diaminoheptanedioate-D-alanine + ATP + UDP-N-acetylmuramate => ADP + H+ + Phosphate + UDP-N-acetylmuramoyl-L-alanyl-D-gamma-glutamyl-meso-2,6-diaminopimelate-D-alanine | cytosol | - | EcDH1_3761 | -
UDP-N-acetylmuramoyl-L-alanyl-D-gamma-glutamyl-meso-2,6-diaminopimelate-D-alanine L,D-carboxypeptidase | H2O + UDP-N-acetylmuramoyl-L-alanyl-D-gamma-glutamyl-meso-2,6-diaminopimelate-D-alanine => D-Alanine + UDP-N-acetylmuramoyl-L-alanyl-D-gamma-glutamyl-meso-2,6-diaminopimelate | cytosol | - | EcDH1_2456 | -
N-Acetyl-D-glucosamine(anhydrous)N-Acetylmuramyl-tetrapeptide L,D-carboxypeptidase (periplasmic) | N-Acetyl-D-glucosamine(anhydrous)N-Acetylmuramyl-tetrapeptide + H2O => D-Alanine + N-Acetyl-D-glucosamine(anhydrous)N-Acetylmuramyl-tripeptide | periplasm | - | - | -
GlcNAc-anhMurNAc tetrapeptide transport in via proton symport (periplasm) | N-Acetyl-D-glucosamine(anhydrous)N-Acetylmuramyl-tetrapeptide [periplasm] + H+ [periplasm] => N-Acetyl-D-glucosamine(anhydrous)N-Acetylmuramyl-tetrapeptide [cytosol] + H+ [cytosol] | several | - | EcDH1_3176 | -
N-Acetyl-D-glucosamine(anhydrous)N-Acetylmuramyl-tetrapeptide amidase | N-Acetyl-D-glucosamine(anhydrous)N-Acetylmuramyl-tetrapeptide + H2O => L-alanine-D-glutamate-meso-2,6-diaminoheptanedioate-D-alanine + N-Acetyl-D-glucosamine(anhydrous)N-Acetylmuramic acid | cytosol | - | EcDH1_3492 | -
N-Acetyl-D-glucosamine(anhydrous)N-Acetylmuramyl-tetrapeptide L,D-carboxypeptidase | N-Acetyl-D-glucosamine(anhydrous)N-Acetylmuramyl-tetrapeptide + H2O => D-Alanine + N-Acetyl-D-glucosamine(anhydrous)N-Acetylmuramyl-tripeptide | cytosol | - | EcDH1_2456 | -
N-Acetyl-D-glucosamine(anhydrous)N-Acetylmuramyl-tetrapeptide beta -1,4-N-acetylglucosaminidase | N-Acetyl-D-glucosamine(anhydrous)N-Acetylmuramyl-tetrapeptide + H2O => N-Acetyl-D-glucosamine + 1,6-anhydrous-N-Acetylmuramyl-tetrapeptide | cytosol | - | EcDH1_2540 | -
Anhydrous-N-Acetylmuramyl-tetrapeptide amidase | 1,6-anhydrous-N-Acetylmuramyl-tetrapeptide + H2O => L-alanine-D-glutamate-meso-2,6-diaminoheptanedioate-D-alanine + 1,6-anhydrous-N-Acetylmuramate | cytosol | - | EcDH1_3492 | -
Anhydrous-N-Acetylmuramyl-tetrapeptide L,D-carboxypeptidase | 1,6-anhydrous-N-Acetylmuramyl-tetrapeptide + H2O => D-Alanine + 1,6-anhydrous-N-Acetylmuramyl-tripeptide | cytosol | - | EcDH1_2456 | -
Murein D,D-endopeptidase (murein5px4p) (periplasm) | H2O + Two disacharide linked murein units, pentapeptide crosslinked tetrapeptide (A2pm->D-ala) (middle of chain) => Two linked disacharide pentapeptide and tetrapeptide murein units (uncrosslinked, middle of chain) | periplasm | - | EcDH1_0525 or EcDH1_1328 or EcDH1_1523 | -
Murein D,D-endopeptidase (murein4px4px4p) (periplasm) | H2O + Three disacharide linked murein units (tetrapeptide crosslinked tetrapeptide (A2pm->D-ala) & tetrapeptide corsslinked tetrapeptide (A2pm->D-ala)) (middle of chain) => Three disacharide linked murein units (tetrapeptide crosslinked tetrapeptide (A2pm->D-ala), one uncrosslinked tetrapaptide) (middle of chain) | periplasm | - | EcDH1_0525 or EcDH1_1328 or EcDH1_1523 | -
Murein lytic transglycosylase (murein4px4p4p) (periplasm) | Three disacharide linked murein units (tetrapeptide crosslinked tetrapeptide (A2pm->D-ala), one uncrosslinked tetrapaptide) (middle of chain) => N-Acetyl-D-glucosamine(anhydrous)N-Acetylmuramyl-tetrapeptide + Two disacharide linked murein units, tetrapeptide corsslinked tetrapeptide (A2pm->D-ala) (middle of chain) | periplasm | - | EcDH1_0988 or EcDH1_2455 or EcDH1_0732 or EcDH1_1110 or EcDH1_3605 or EcDH1_0875 | -
Murein D,D-endopeptidase (murein4px4p) (periplasm) | H2O + Two disacharide linked murein units, tetrapeptide corsslinked tetrapeptide (A2pm->D-ala) (middle of chain) => Two linked disacharide tetrapeptide murein units (uncrosslinked, middle of chain) | periplasm | - | EcDH1_0525 or EcDH1_1328 or EcDH1_1523 | -
Murein lytic transglycosylase (murein4p4p) (periplasm) | Two linked disacharide tetrapeptide murein units (uncrosslinked, middle of chain) => 2 N-Acetyl-D-glucosamine(anhydrous)N-Acetylmuramyl-tetrapeptide | periplasm | - | EcDH1_1110 or EcDH1_0732 or EcDH1_3605 or EcDH1_0875 or EcDH1_0988 or EcDH1_2455 | -